Organism: Xanthomonas citri pv. citri (strain 306)

Sub-pathway: riboflavin from 2-hydroxy-3-oxobutyl phosphate and 5-amino-6-(D-ribitylamino)uracil
Step 1 of 2: 6,7-dimethyl-8-ribityllumazine synthase, gene ribH (XAC0750), UniProt Q8PPD6, EC 2.5.1.78
  (2S)-2-hydroxy-3-oxobutyl phosphate + 5-amino-6-(D-ribitylamino)uracil = 6,7-dimethyl-8-(1-D-ribityl)lumazine + phosphate + 2 H2O + H(+) [RHEA:26152]
  Evidence for the pathway: by sequence model

Pathway: riboflavin biosynthesis (cofactor biosynthesis) in Xanthomonas citri pv. citri (strain 306).
